Methanogenesis, CO2 => methane
KEGG module M00567
Class: Pathway modules > Energy metabolism > Methane metabolism

[Reaction steps]
Step 1: CO2 => Formylmethanofuran. Formylmethanofuran + 2 Oxidized ferredoxin + H2O <=> Methanofuran + 2 Reduced ferredoxin + CO2 + 2 H+ (R03015, EC 1.2.7.12); catalysed by formylmethanofuran dehydrogenase subunit A (fwdA, fmdA, K00200), formylmethanofuran dehydrogenase subunit B (fwdB, fmdB, K00201), formylmethanofuran dehydrogenase subunit C (fwdC, fmdC, K00202), formylmethanofuran dehydrogenase subunit D (fwdD, fmdD, K00203), 4Fe-4S ferredoxin (fwdH, K00204), 4Fe-4S ferredoxin (fwdF, fmdF, K00205), 4Fe-4S ferredoxin (fwdG, K11260), formylmethanofuran dehydrogenase subunit E (fwdE, fmdE, K11261).
Step 2: Formylmethanofuran => 5-Formyl-5,6,7,8-tetrahydromethanopterin. Formylmethanofuran + 5,6,7,8-Tetrahydromethanopterin <=> Methanofuran + 5-Formyl-5,6,7,8-tetrahydromethanopterin (R03390, EC 2.3.1.101); catalysed by formylmethanofuran--tetrahydromethanopterin N-formyltransferase (ftr, K00672).
Step 3: 5-Formyl-5,6,7,8-tetrahydromethanopterin => 5,10-Methenyltetrahydromethanopterin. 5,10-Methenyltetrahydromethanopterin + H2O <=> 5-Formyl-5,6,7,8-tetrahydromethanopterin + H+ (R03464, EC 3.5.4.27); catalysed by methenyltetrahydromethanopterin cyclohydrolase (mch, K01499).
Step 4: 5,10-Methenyltetrahydromethanopterin => 5,10-Methylenetetrahydromethanopterin. 5,10-Methylenetetrahydromethanopterin + Coenzyme F420 + H+ <=> 5,10-Methenyltetrahydromethanopterin + Reduced coenzyme F420 (R04456, EC 1.5.98.1); catalysed by methylenetetrahydromethanopterin dehydrogenase (mtd, K00319). Alternatively: 5,10-Methenyltetrahydromethanopterin + Hydrogen <=> 5,10-Methylenetetrahydromethanopterin + H+ (R04455, EC 1.12.98.2); catalysed by 5,10-methenyltetrahydromethanopterin hydrogenase (hmd, K13942).
Step 5: 5,10-Methylenetetrahydromethanopterin => 5-Methyl-5,6,7,8-tetrahydromethanopterin. 5,10-Methylenetetrahydromethanopterin + Reduced coenzyme F420 <=> 5-Methyl-5,6,7,8-tetrahydromethanopterin + Coenzyme F420 (R04464, EC 1.5.98.2); catalysed by 5,10-methylenetetrahydromethanopterin reductase (mer, K00320).
Step 6: 5-Methyl-5,6,7,8-tetrahydromethanopterin + Coenzyme M => 2-(Methylthio)ethanesulfonate. 5-Methyl-5,6,7,8-tetrahydromethanopterin + Coenzyme M + 2 Sodium cation(side 1) <=> 5,6,7,8-Tetrahydromethanopterin + 2-(Methylthio)ethanesulfonate + 2 Sodium cation(side 2) (R04347, EC 7.2.1.4); catalysed by tetrahydromethanopterin S-methyltransferase subunit A (mtrA, K00577), tetrahydromethanopterin S-methyltransferase subunit B (mtrB, K00578), tetrahydromethanopterin S-methyltransferase subunit C (mtrC, K00579), tetrahydromethanopterin S-methyltransferase subunit D (mtrD, K00580), tetrahydromethanopterin S-methyltransferase subunit E (mtrE, K00581), tetrahydromethanopterin S-methyltransferase subunit F (mtrF, K00582), tetrahydromethanopterin S-methyltransferase subunit G (mtrG, K00583), tetrahydromethanopterin S-methyltransferase subunit H (mtrH, K00584).
Step 7: 2-(Methylthio)ethanesulfonate + Coenzyme B => Methane + Coenzyme M 7-mercaptoheptanoylthreonine-phosphate heterodisulfide. Coenzyme B + 2-(Methylthio)ethanesulfonate <=> Coenzyme M 7-mercaptoheptanoylthreonine-phosphate heterodisulfide + Methane (R04541, EC 2.8.4.1); catalysed by methyl-coenzyme M reductase alpha subunit (mcrA, K00399), methyl-coenzyme M reductase beta subunit (mcrB, K00401), methyl-coenzyme M reductase gamma subunit (mcrG, K00402).
Step 8: Coenzyme M 7-mercaptoheptanoylthreonine-phosphate heterodisulfide => Coenzyme B + Coenzyme M. Coenzyme B + Coenzyme M + 2 Oxidized ferredoxin <=> Coenzyme M 7-mercaptoheptanoylthreonine-phosphate heterodisulfide + 2 Reduced ferredoxin + 2 H+ (R11931, EC 1.8.7.3); catalysed by heterodisulfide reductase subunit A2 (hdrA2, K03388), heterodisulfide reductase subunit B2 (hdrB2, K03389), heterodisulfide reductase subunit C2 (hdrC2, K03390), heterodisulfide reductase subunit A1 (hdrA1, K22480), heterodisulfide reductase subunit B1 (hdrB1, K22481), heterodisulfide reductase subunit C1 (hdrC1, K22482). Alternatively: Coenzyme M 7-mercaptoheptanoylthreonine-phosphate heterodisulfide + Dihydromethanophenazine <=> Coenzyme B + Coenzyme M + Methanophenazine (R04540, EC 1.8.98.1); catalysed by heterodisulfide reductase subunit D (hdrD, K08264), heterodisulfide reductase subunit E (hdrE, K08265). Alternatively: Coenzyme B + Coenzyme M + 2 Coenzyme F420 + 2 Reduced ferredoxin + 2 H+ <=> Coenzyme M 7-mercaptoheptanoylthreonine-phosphate heterodisulfide + 2 Reduced coenzyme F420 + 2 Oxidized ferredoxin (R11928, EC 1.8.98.4); catalysed by heterodisulfide reductase subunit A2 (hdrA2, K03388), heterodisulfide reductase subunit B2 (hdrB2, K03389), heterodisulfide reductase subunit C2 (hdrC2, K03390). Alternatively: Coenzyme B + Coenzyme M + 2 Reduced ferredoxin + 2 H+ <=> Coenzyme M 7-mercaptoheptanoylthreonine-phosphate heterodisulfide + 2 Oxidized ferredoxin + 2 Hydrogen (R11943, EC 1.8.98.5); catalysed by heterodisulfide reductase subunit A2 (hdrA2, K03388), heterodisulfide reductase subunit B2 (hdrB2, K03389), heterodisulfide reductase subunit C2 (hdrC2, K03390), F420-non-reducing hydrogenase large subunit (mvhA, vhuA, K14126), F420-non-reducing hydrogenase iron-sulfur subunit (mvhD, vhuD, K14127), F420-non-reducing hydrogenase small subunit (mvhG, vhuG, K14128). Alternatively: Coenzyme B + Coenzyme M + 2 Reduced ferredoxin + 2 CO2 + 2 H+ <=> Coenzyme M 7-mercaptoheptanoylthreonine-phosphate heterodisulfide + 2 Oxidized ferredoxin + 2 Formate (R11944, EC 1.8.98.6); catalysed by formate dehydrogenase (coenzyme F420) beta subunit (fdhB, K00125), heterodisulfide reductase subunit A2 (hdrA2, K03388), heterodisulfide reductase subunit B2 (hdrB2, K03389), heterodisulfide reductase subunit C2 (hdrC2, K03390), F420-non-reducing hydrogenase iron-sulfur subunit (mvhD, vhuD, K14127), formate dehydrogenase (coenzyme F420) alpha subunit (fdhA, K22516).

[Required orthologs, block by block]
Step 1: complex of formylmethanofuran dehydrogenase subunit A (fwdA, fmdA, K00200) + formylmethanofuran dehydrogenase subunit B (fwdB, fmdB, K00201) + formylmethanofuran dehydrogenase subunit C (fwdC, fmdC, K00202) + formylmethanofuran dehydrogenase subunit D (fwdD, fmdD, K00203) + optionally formylmethanofuran dehydrogenase subunit E (fwdE, fmdE, K11261) + [4Fe-4S ferredoxin (fwdF, fmdF, K00205) or 4Fe-4S ferredoxin (fwdG, K11260) or 4Fe-4S ferredoxin (fwdH, K00204)]
Step 2: formylmethanofuran--tetrahydromethanopterin N-formyltransferase (ftr, K00672)
Step 3: methenyltetrahydromethanopterin cyclohydrolase (mch, K01499)
Step 4: methylenetetrahydromethanopterin dehydrogenase (mtd, K00319) or 5,10-methenyltetrahydromethanopterin hydrogenase (hmd, K13942)
Step 5: 5,10-methylenetetrahydromethanopterin reductase (mer, K00320)
Step 6: complex of tetrahydromethanopterin S-methyltransferase subunit A (mtrA, K00577) + tetrahydromethanopterin S-methyltransferase subunit B (mtrB, K00578) + tetrahydromethanopterin S-methyltransferase subunit C (mtrC, K00579) + tetrahydromethanopterin S-methyltransferase subunit D (mtrD, K00580) + tetrahydromethanopterin S-methyltransferase subunit E (mtrE, K00581) + optionally tetrahydromethanopterin S-methyltransferase subunit F (mtrF, K00582) + optionally tetrahydromethanopterin S-methyltransferase subunit G (mtrG, K00583) + tetrahydromethanopterin S-methyltransferase subunit H (mtrH, K00584)
Step 7: complex of methyl-coenzyme M reductase alpha subunit (mcrA, K00399) + methyl-coenzyme M reductase beta subunit (mcrB, K00401) + methyl-coenzyme M reductase gamma subunit (mcrG, K00402)
Step 8: [complex of heterodisulfide reductase subunit A1 (hdrA1, K22480) + heterodisulfide reductase subunit B1 (hdrB1, K22481) + heterodisulfide reductase subunit C1 (hdrC1, K22482)] or [complex of heterodisulfide reductase subunit A2 (hdrA2, K03388) + heterodisulfide reductase subunit B2 (hdrB2, K03389) + heterodisulfide reductase subunit C2 (hdrC2, K03390)] or [complex of heterodisulfide reductase subunit D (hdrD, K08264) + heterodisulfide reductase subunit E (hdrE, K08265)] or [complex of heterodisulfide reductase subunit A2 (hdrA2, K03388) + heterodisulfide reductase subunit B2 (hdrB2, K03389) + heterodisulfide reductase subunit C2 (hdrC2, K03390) + F420-non-reducing hydrogenase iron-sulfur subunit (mvhD, vhuD, K14127) + [[complex of F420-non-reducing hydrogenase large subunit (mvhA, vhuA, K14126) + F420-non-reducing hydrogenase small subunit (mvhG, vhuG, K14128)] or [complex of formate dehydrogenase (coenzyme F420) alpha subunit (fdhA, K22516) + formate dehydrogenase (coenzyme F420) beta subunit (fdhB, K00125)]]]

[Logical definition]
(K00200+K00201+K00202+K00203-K11261+(K00205,K11260,K00204)) K00672 K01499 (K00319,K13942) K00320 (K00577+K00578+K00579+K00580+K00581-K00582-K00583+K00584) (K00399+K00401+K00402) ((K22480+K22481+K22482),(K03388+K03389+K03390),(K08264+K08265),(K03388+K03389+K03390+K14127+((K14126+K14128),(K22516+K00125))))

[Organisms with the complete set]
  128 genomes: Archaea 123, Other 5
  Including Methanocaldococcus fervens, Methanocaldococcus vulcanius, Methanocaldococcus sp. FS406-22, Methanocaldococcus infernus, Methanocaldococcus bathoardescens, Methanocaldococcus lauensis SG7

[Pathways]
  Methane metabolism (map00680)
  Metabolic pathways (map01100)
  Microbial metabolism in diverse environments (map01120)
  Carbon metabolism (map01200)

[Comment]
  Organism group: methanogenic archaea

[References]
  Liu Y and Whitman WB. Metabolic, phylogenetic, and ecological diversity of the methanogenic archaea. Ann N Y Acad Sci 1125:171-89 (2008) doi:10.1196/annals.1419.019
  Thauer RK et al. Methanogenic archaea: ecologically relevant differences in energy conservation. Nat Rev Microbiol 6:579-91 (2008) doi:10.1038/nrmicro1931
  L'Haridon S et al. Methanocaldococcus indicus sp. nov., a novel hyperthermophilic methanogen isolated from the Central Indian Ridge. Int J Syst Evol Microbiol 53:1931-5 (2003) doi:10.1099/ijs.0.02700-0
